Class: catalytic receptor

Ligands:
compound 20 [PMID: 23489211] (inhibitor, inhibition; pIC50 5.6; mouse; PMID 23489211)
compound 66 [PMID: 19788238] (inhibitor, inhibition; pIC50 8.5; human; PMID 19788238)

Target: EPH receptor A4
Family: Type XIII RTKs: Ephrin receptor family
Genes: human EPHA4; mouse Epha4; rat Epha4